Type: small molecule
Organism: Homo sapiens

Targets:
- [this small molecule] is a component of AP-1/clathrin vescicle (complex). PMID 23103167

Regulator: 1-phosphatidyl-1D-myo-inositol 4-phosphate
Identifier: CHEBI:17526